trichloroethene degradation

Organisms with evidence: Atropa belladonna, Nicotiana tabacum, Populus trichocarpa
Source: MetaCyc

Identifier: PWY-5822
Synonyms: trichloroethylene degradation
Pathway class: Chlorinated Compound Degradation
Expected taxonomic range: Viridiplantae
Expected taxonomic range: Viridiplantae
References: PMID 17940038, 9703485, 17969684, 10807553, 11730869

Summary:
Trichloroethylene (TCE) is one of the most common industrial pollutants. It has been used widely as degreaser, drycleaning agent and as anesthetic. TCE is a mutagen and suspected corcinogen [PMID 10807553]. Its wide spread prevalence and limited biodegradability posses a difficult and expensive remidiation. Phytoremidiation has been studied as an alternative and effective way to remove TCE. Several plants have been shown to be capable of taking up and metabolizing TCE [PMID 9703485, 17969684, 17940038].

Reactions in order:
1. trichloroethene + oxygen + 2 NADPH + 2 H+ => trichloroethanol + H2O + 2 NADP+ (RXN-9153)
   no enzyme is linked to this step in the database
2. trichloroethanol + oxygen => 2,2,2-trichloroacetate + H2O + H+ (RXN-9155)
   no enzyme is linked to this step in the database
3. trichloroethene + oxygen => 2,2,2-trichloroacetate + H+ (RXN-9149)
   no enzyme is linked to this step in the database
4. 2,2,2-trichloroacetate + oxygen + 2 NADPH => oxalate + 3 chloride + 2 NADP+ + 2 H+ (RXN-9150)
   no enzyme is linked to this step in the database
   follows step 2
5. trichloroethene + NADPH + oxygen => 2,2-dichloroacetate + NADP+ + chloride + H+ (EC 1.21.1.-; RXN-9151)
   no enzyme is linked to this step in the database
6. 2,2-dichloroacetate + oxygen + NADPH => oxalate + 2 chloride + NADP+ + 2 H+ (RXN-9152)
   no enzyme is linked to this step in the database
7. UDP-α-D-glucose + trichloroethanol => H+ + trichloroethanol glucoside + UDP (EC 2.4.1.-; RXN-9154)
   no enzyme is linked to this step in the database
   follows step 1
